Curated chemical-gene interactions, Comparative Toxicogenomics Database
Organism: Homo sapiens

The compound results in decreased activity of protein:
- NEK2 (PMID 21627121)

Compound: N-(3-((2-ethyl-4-methyl-1H-imidazol-5-yl)methylene)-2-oxoindolin-5-yl)propiolamide (MeSH C561054)
